# Lrp/AsnC family transcriptional regulator, involved in the regulation of lysine biosynthesis
KEGG ortholog K06154
Symbol: lysM

[Functional classification]
* KEGG Orthology (KO) > Brite Hierarchies > Protein families: genetic information processing > Transcription factors
* Transcription factors > Prokaryotic type > Helix-turn-helix > Lrp/AsnC family

[Cross-references]
* COG: COG1522

[References]
* Brinkman AB et al. The Sulfolobus solfataricus Lrp-like protein LysM regulates lysine biosynthesis in response to lysine availability. J Biol Chem 277:29537-49 (2002) doi:10.1074/jbc.M203528200
